A human signalling or metabolic network element (an asterisk marks a variant)

Definition:
(MRAS+SHOC2+PP1) -> RAF

Steps:
(1) (MRAS+SHOC2+PP1) (MRAS+SHOC2+(PPP1CA, PPP1CB, PPP1CC)) activates RAF (ARAF, BRAF, RAF1).

Genes:
  MRAS; muscle RAS oncogene homolog (GeneID 22808)
  SHOC2; SHOC2 leucine rich repeat scaffold protein (GeneID 8036)
  PPP1CA; protein phosphatase 1 catalytic subunit alpha (GeneID 5499)
  PPP1CB; protein phosphatase 1 catalytic subunit beta (GeneID 5500)
  PPP1CC; protein phosphatase 1 catalytic subunit gamma (GeneID 5501)
  ARAF; A-Raf proto-oncogene, serine/threonine kinase (GeneID 369)
  BRAF; B-Raf proto-oncogene, serine/threonine kinase (GeneID 673)
  RAF1; Raf-1 proto-oncogene, serine/threonine kinase (GeneID 5894)

Name of this network: Regulation of GF-RTK-RAS-ERK signaling, MRAS-SHOC2-PP1 holophosphatase
KEGG network element N01598, Homo sapiens
Type: Reference

Network maps:
  MAPK signaling (nt06526)

Pathways:
  Ras signaling pathway (hsa04014)

References:
  Pudewell S et al. Accessory proteins of the RAS-MAPK pathway: moving from the side line to the front line. Commun Biol 4:696 (2021) doi:10.1038/s42003-021-02149-3
  Tartaglia M et al. The molecular genetics of RASopathies: An update on novel disease genes and new disorders. Am J Med Genet C Semin Med Genet 190:425-439 (2022) doi:10.1002/ajmg.c.32012
